Organism: Homo sapiens

Regulation collected from pathway and interaction resources:
1. AR (Androgen receptor) regulates transcription of [this gene product] [HTRIdb; PMID 20610535]

Intercellular roles and location: intracellular

Target: MTRF1L
Identifier: Q9UGC7
Protein name: Peptide chain release factor 1-like, mitochondrial